Thiamine diphosphate biosynthesis in Porphyra purpurea (Red seaweed) (Ulva purpurea)

Class: Cofactor biosynthesis

Member: Thiazole synthase, gene thiG, UniProt P51361, EC 2.8.1.10
  [ThiS sulfur-carrier protein]-C-terminal-Gly-aminoethanethioate + 2-iminoacetate + 1-deoxy-D-xylulose 5-phosphate = [ThiS sulfur-carrier protein]-C-terminal Gly-Gly + 2-[(2R,5Z)-2-carboxy-4-methylthiazol-5(2H)-ylidene]ethyl phosphate + 2 H2O + H(+) [RHEA:26297]
  Location: Plastid, chloroplast
  Function: Catalyzes the rearrangement of 1-deoxy-D-xylulose 5-phosphate (DXP) to produce the thiazole phosphate moiety of thiamine. Sulfur is provided by the thiocarboxylate moiety of the carrier protein ThiS. In vitro, sulfur can be provided by H(2)S.
  Evidence for the pathway: by sequence model
